MNXR178421: RXN0-3141.c

Reaction: CPLX0-2821 = MONOMER0-1641 + TORR-CPLX
Not balanced or not checked.
Compounds:
- CPLX0-2821 (MNXM507122; seedM:cpd29113)
- MONOMER0-1641 (MNXM570860; seedM:cpd29364)
- TORR-CPLX (MNXM683696; seedM:cpd29595)

The same reaction in each source database:
- ModelSEED rxn28651 (RXN0-3141.c): MONOMER0-1641 + TORR-CPLX = CPLX0-2821
